Olfr735 (MGI:MGI:3030569)
Organism: Mus musculus
Type: Gene Ontology causal activity model

Annotated activities:
- Or4q3 acts causally upstream of or within sensory perception of smell [sequence alignment: PMID 14611657]
- Or4q3 acts causally upstream of or within G protein-coupled receptor signaling pathway [sequence alignment: PMID 14611657]
- Or4q3 has olfactory receptor activity [sequence alignment: PMID 14611657]
Other statements:
- Or4q3 (located in membrane) [sequence alignment: PMID 14611657]